Curated chemical-gene interactions, Comparative Toxicogenomics Database
Organism: Mus musculus

Interactions in context:
- the compound inhibits the reaction [AGT protein results in increased degradation of NFKBIA protein] (PMID 16257180)
- the compound inhibits the reaction [AGT protein results in increased expression of PSMC6 protein] (PMID 16257180)
- the compound inhibits the reaction [Phenylephrine results in increased expression of CCN1 mRNA] (PMID 15117851)
- the compound inhibits the reaction [Acetaldehyde results in increased expression of COL1A2 mRNA] (PMID 10069557)
- the compound inhibits the reaction [FGF2 protein results in increased expression of and results in increased activity of RUNX2 protein] (PMID 12403780)
- the compound inhibits the reaction [FGF2 protein results in increased expression of RUNX2 mRNA] (PMID 12403780)
- the compound inhibits the reaction [Cadmium results in increased phosphorylation of MAPK1 protein] (PMID 15212812)
- the compound inhibits the reaction [Cadmium results in increased phosphorylation of MAPK3 protein] (PMID 15212812)
- the compound inhibits the reaction [15-hydroxy-5,8,11,13-eicosatetraenoic acid results in increased phosphorylation of and results in increased degradation of NFKBIA protein] (PMID 15451026)
- the compound inhibits the reaction [Zinc promotes the reaction [OPRM1 protein binds to PRKCA protein]] (PMID 18652891)
- the compound inhibits the reaction [Zinc promotes the reaction [OPRM1 protein binds to PRKCG protein]] (PMID 18652891)
- the compound inhibits the reaction [15-hydroxy-5,8,11,13-eicosatetraenoic acid results in increased activity of PRKCA protein] (PMID 15451026)
- the compound inhibits the reaction [Tetradecanoylphorbol Acetate affects the localization of PRKCA protein] (PMID 16343552)

Effects on cell and tissue processes:
- the compound inhibits the reaction [1-methylanthracene results in decreased gap junction channel activity], in Leydig Cells (PMID 30668803)
- the compound inhibits the reaction [9-methylanthracene results in decreased gap junction channel activity], in Leydig Cells (PMID 30668803)
- the compound inhibits the reaction [fluoranthene results in decreased gap junction channel activity], in Leydig Cells (PMID 30668803)
- the compound inhibits the reaction [fluorene results in decreased gap junction channel activity], in Leydig Cells (PMID 30668803)
- the compound inhibits the reaction [Tetradecanoylphorbol Acetate results in decreased gap junction channel activity], in Leydig Cells (PMID 30668803)

Compound: calphostin C (MeSH C058819)
